alpha-copaene/(+)-delta-cadinene synthase
KEGG ortholog K22065
Symbol: TPS1
EC: 4.2.3.133, 4.2.3.13

Reactions catalysed
- trans,trans-Farnesyl diphosphate <=> delta-Cadinene + Diphosphate (R02311)

Pathways
- Sesquiterpenoid and triterpenoid biosynthesis (map00909)
- Metabolic pathways (map01100)
- Biosynthesis of secondary metabolites (map01110)

Functional classification
- Enzymes > 4. Lyases > 4.2  Carbon-oxygen lyases > 4.2.3  Acting on phosphates > 4.2.3.13  (+)-delta-cadinene synthase
- Enzymes > 4. Lyases > 4.2  Carbon-oxygen lyases > 4.2.3  Acting on phosphates > 4.2.3.133  alpha-copaene synthase

Cross-references
- GO: 0102877 0047461

References
- Xie X et al. Functional characterization of four sesquiterpene synthases from Ricinus communis (castor bean). Phytochemistry 78:20-8 (2012) doi:10.1016/j.phytochem.2012.02.022
- Gopfert JC et al. Identification, functional characterization and developmental regulation of sesquiterpene synthases from sunflower capitate glandular trichomes. BMC Plant Biol 9:86 (2009) doi:10.1186/1471-2229-9-86
